Coagulation-pathway_stable (SBML model, repository COVID-19-Causal-Reasoning/CovidPathways)


Species
- C5b:C6:C7:C8A:C8B:C8G_complex: symbol csa31; levels 0-1
- C5b:C6:C7_complex: symbol csa29; levels 0-1; fixed
- C5b-9_complex: symbol csa32; levels 0-1
- ACE2:Spike_complex: symbol csa37; levels 0-1; fixed
- GP6:alpha2beta1:VWF_complex: symbol csa40; levels 0-1
- Fibrinogen:GP6_complex: symbol csa42; levels 0-1
- ITGA2:ITGAB1_complex: symbol csa41; levels 0-1; fixed
- GP6:Fibrinogen_complex: symbol csa39; levels 0-1
- ACE: symbol sa198; levels 0-1; fixed; hgnc HGNC:2707
- C4d: symbol sa387; levels 0-1; fixed
- ACE2: symbol sa394; levels 0-1; fixed; hgnc HGNC:13557
- platelet activation_phenotype: symbol sa430; levels 0-1; GO:0030168
- GP6: symbol sa431; levels 0-1; fixed; hgnc 14388
- thrombus formation_phenotype: symbol sa441; levels 0-1

Logical rules
- C5b:C6:C7:C8A:C8B:C8G_complex: level 1 if csa29 = 1; otherwise 0
   inputs: C5b:C6:C7_complex (activates)
   PMID 28630159
   The first step requires cleavage of C5 (purple) into the small anaphylatoxin C5a and the large fragment C5b by the C5 convertase (turquoise). C6 (yellow) binds the labile C5b intermediate, resulting in a stable C5b6 complex. C7 (green) binds C5b6, anchoring the newly formed C5b7 complex to the membrane surface. C8, a heterotrimeric protein composed of C8α (orange), C8β (red) and C8γ (dark blue), is incorporated into the assembly precursor forming C5b8 and marking the first membrane penetrating event. Finally, multiple copies of C9 (light blue) join the assembly and span membrane, resulting in
- C5b-9_complex: level 1 if csa31 = 1; otherwise 0
   inputs: C5b:C6:C7:C8A:C8B:C8G_complex (activates)
   PMID 32299776, PMID 28630159
   There was co-localization of COVID-19 spike glycoproteins with C4d and C5b-9 in the interalveolar septa and the cutaneous microvasculature of 2 cases examined. PMID: 32299776 The elevated circulatory levels of C5b-9 were also reported in severe cases of COVID-19. PMCID: PMC7260598 The first step requires cleavage of C5 (purple) into the small anaphylatoxin C5a and the large fragment C5b by the C5 convertase (turquoise). C6 (yellow) binds the labile C5b intermediate, resulting in a stable C5b6 complex. C7 (green) binds C5b6, anchoring the newly formed C5b7 complex to the membrane surface. C8, a
- GP6:alpha2beta1:VWF_complex: level 1 if csa39 = 1; otherwise 0
   inputs: GP6:Fibrinogen_complex (activates)
   PMID 25051961
   GPVI and α2β1 to primary hemostasis confirm that collagen binding by VWF, GPVI, and α2β1 have major roles in thrombus formation. PMID: 25051961
- Fibrinogen:GP6_complex: level 1 if sa431 = 1; otherwise 0
   inputs: GP6 (activates)
   PMID 29472360
   Human glycoprotein VI binds to immobilized fibrinogen and show that this contributes to platelet spreading and platelet aggregation under flow. PMID: 29472360
- GP6:Fibrinogen_complex: level 1 if sa431 = 1 and csa41 = 1; otherwise 0
   inputs: GP6 (activates), ITGA2:ITGAB1_complex (activates)
   PMID 25051961
   GPVI and α2β1 to primary hemostasis confirm that collagen binding by VWF, GPVI, and α2β1 have major roles in thrombus formation. PMID: 25051961
- platelet activation_phenotype: level 1 if csa40 = 1 or csa42 = 1; otherwise 0
   inputs: GP6:alpha2beta1:VWF_complex (activates), Fibrinogen:GP6_complex (activates)
   PMID 25051961, PMID 29472360
   GPVI and α2β1 to primary hemostasis confirm that collagen binding by VWF, GPVI, and α2β1 have major roles in thrombus formation. PMID: 25051961 Human glycoprotein VI binds to immobilized fibrinogen and show that this contributes to platelet spreading and platelet aggregation under flow. PMID: 29472360
- thrombus formation_phenotype: level 1 if sa430 = 1; otherwise 0
   inputs: platelet activation_phenotype (activates)
   PMID 25051961, PMID 100090
   GPVI and α2β1 to primary hemostasis confirm that collagen binding by VWF, GPVI, and α2β1 have major roles in thrombus formation. PMID: 25051961